dihydro-4-coumaroyl-CoA:NADP+ 2,3-oxidoreductase
KEGG reaction R12112

## Equation
Dihydro-4-coumaroyl-CoA + NADP+ <=> p-Coumaroyl-CoA + NADPH + H+

## Compounds
- NADPH (C00005, C21H30N7O17P3)
- NADP+ (C00006, C21H29N7O17P3)
- H+ (C00080, H)
- p-Coumaroyl-CoA (C00223, C30H42N7O18P3S)
- Dihydro-4-coumaroyl-CoA (C21913, C30H44N7O18P3S)

## Substrate-product pairs
- p-Coumaroyl-CoA / Dihydro-4-coumaroyl-CoA (RC01235)

## Pathways
- Flavonoid biosynthesis (map00941)
- Biosynthesis of secondary metabolites (map01110)

## Enzymes
- hydroxycinnamoyl-CoA reductase (EC 1.3.1.117)

## Cross-references
- RHEA: 56675
